phenethylamine
Macaca mulatta, Comparative Toxicogenomics Database, MeSH C029261

Phenethylamine results in increased activity of protein:
- TAAR1 (PMID 17234900)

Interactions in context:
- SLC6A3 protein promotes the reaction [phenethylamine results in increased activity of TAAR1 protein] (PMID 15764732)
- phenethylamine binds to and results in increased activity of TAAR1 protein (PMID 15764732)
- [phenethylamine binds to and results in increased activity of TAAR1 protein] which results in increased abundance of Cyclic AMP (PMID 15764732)
